A KEGG ortholog group

## Reactions catalysed
Retinol + NADP+ <=> Retinal + NADPH + H+ (R08379)

## Pathways
Retinol metabolism (map00830)
Metabolic pathways (map01100)
Biosynthesis of cofactors (map01240)

## Functional classification
Enzymes > 1. Oxidoreductases > 1.1  Acting on the CH-OH group of donors > 1.1.1  With NAD+ or NADP+ as acceptor > 1.1.1.300  NADP-retinol dehydrogenase

The ortholog described above: retinol dehydrogenase 13
KEGG ortholog K11161
Symbol: RDH13
EC: 1.1.1.300

## Genes in model organisms
Homo sapiens (human): RDH13
Mus musculus (house mouse): Rdh13
Rattus norvegicus (rat): Rdh13

## Cross-references
GO: 0052650

## References
Belyaeva OV et al. Human retinol dehydrogenase 13 (RDH13) is a mitochondrial short-chain dehydrogenase/reductase with a retinaldehyde reductase activity. FEBS J 275:138-47 (2008) PMID:18039331
